Candidate Homo sapiens genes, from OCR of the figure and alias matching: SOD3, NES, TGFB1, ADGRG2, ACKR2, B3GALT2, PHGDH, TPM2, BAX, LITAF, NUCB2, CEBPB, JUN, RELA

Caption: (A) Venn diagram showing significant overlap of gene sets that are stress-induced and JQ1-suppressed across the TAC and MI models (χ2 < 0.001). A common set of 193 genes was identified as being shared targets of BET bromodomain inhibition (gene list is provided in ). (B) Gene ontology analysis using DAVID for the Venn overlap genes shown in (A). A false discovery rate (FDR) of <0.05 was considered statistically significant. (C and D) Ingenuity Pathway Analysis. The common gene set was analyzed by Ingenuity Pathway Analysis. These analyses revealed two dominant signaling networks that were highly enriched in the set of genes suppressed by JQ1. (C) A large TGF-β network (P < 1.0 × 10−76). Each target gene is shown in red, with the darkness of red shading designating the relative degree of inhibition by JQ1 of that particular gene. Although the legend includes a green color scale for JQ1–up-regulated genes, there are no green-shaded genes on this diagram because all genes were selected a priori to be those that are suppressed by JQ1. TGFB1 as a central node gene is shown in orange. (D) JQ1 suppressed genes enriched for a network of innate immune signaling nodes with strong convergence on NFκB transcriptional responses (P < 1.0 × 10−48). Keys for the Ingenuity Pathway Analysis color shading and line formatting schemes are provided in the figure.
Paper: BET bromodomain inhibition suppresses innate inflammatory and profibrotic transcriptional networks in heart failure. Qiming Duan, et al. Sci Transl Med. ;9(390):eaah5084. PMC5544253, F4
Pathway figure: BET bromodomain inhibition suppresses innate inflammatory and profibrotic transcriptional networks in heart failure
